MNXR204854: reaction in the MetaNetX namespace

Reaction: des-isopropyl-dihydro-fluvastatin-tetranor-glucuronide [side 1] + H(+) [side 1] + ADP [side 1] + phosphate [side 1] = des-isopropyl-dihydro-fluvastatin-tetranor-glucuronide [side 2] + ATP [side 1] + H2O [side 1]
Mass and charge balanced. Transport between compartments.

The same reaction in each source database:
- VMH FVSTETGLUabc: Water [cytosol] + ATP [cytosol] + des-isopropyl-dihydro-fluvastatin-tetranor-glucuronide [extracellular] => h [cytosol] + ADP [cytosol] + hydrogenphosphate [cytosol] + des-isopropyl-dihydro-fluvastatin-tetranor-glucuronide [cytosol]
